Protein complexes predicted from mass spectrometry experiments, hu.MAP 3.0, confidence level 6 of 6 (1 is the highest)
Organism: Homo sapiens

Complex 14325.1: EFNA4, NR6A1, EPHA6
Complex 14326.1: SNX2, BMP6, SNX1, HEPACAM, PAMR1, SNX32, C1orf87, IGFBPL1, KLHL1, SNX6, SNX5
Complex 14327.1: PPIAL4G, TMEM220, DCHS1, CACNG2
Complex 14328.1: ADK, IL27
Complex 14329.1: RAB19, ATG12, RAB33A, ATG16L1, TECPR1, ATG16L2, RAB33B, ATG5
Complex 14330.1: CA4, ADI1
Complex 14331.1: KIF5C, TRAK2, MYCL, KIF5B, KLC1, KIF5A, KLC3, SYNE4, KLC2, KLC4, TRAK1
Complex 14332.1: PMM2, ABCA9, ABCA10, PMM1
Complex 14333.1: ENGASE, SLC40A1
Complex 14334.1: CASTOR2, MFAP5, CASTOR1, MIOS, PLAAT4
Complex 14335.1: PHYH, NANOS1
Complex 14336.1: TRIM49, CD19, MINDY3
Complex 14337.1: AHCYL1, PITX1, FAM13C, AHCYL2, CAPN10
Complex 14338.1: FGF10, ITIH2
Complex 14339.1: PDHX, PDHA1, DLAT, PDHB, PDHA2, CA5A, STAT5A, STAT5B, FOXD4, PDK1, PDK2, PDK3, PDK4
Complex 14340.1: CHRNE, SEC11C, WNT6
Complex 14341.1: FGF17, NTN1
Complex 14342.1: SPRYD7, VWA5B2, TIMM21
Complex 14343.1: TRMT11, PYROXD2, THUMPD2, TRMT112
Complex 14344.1: FPGT, ZNF691, SLAMF6
Complex 14345.1: PRF1, OGFOD3, CTRC, SPRING1
Complex 14346.1: PCMTD1, PCMTD2
Complex 14347.1: TMSB10, C7orf33
Complex 14348.1: ACAA1, ACOX1, ACBD7
Complex 14349.1: SLC2A2, ST3GAL2, NUDT9
Complex 14350.1: HRH1, OCIAD2, TMC4, TSPAN14, TMEM54, DMAC1, SPRY4, ADGRE2
Complex 14351.1: RYR1, ZNF709, KAZALD1
Complex 14352.1: AVL9, HMCN1
Complex 14353.1: NR3C1, AR, ZBTB25, MTERF2, ZFP82
Complex 14354.1: INHA, CALR
Complex 14355.1: TPD52L2, GRIN3B, GUCY1A2, TPD52, MXRA7, GUCY1B1, TPD52L1, GRIN3A, TPD52L3, C19orf44
Complex 14356.1: SLX4IP, DNAI3, GUCD1, GORASP1
Complex 14357.1: SERINC3, RILPL1, CMIP, GPR119
Complex 14358.1: ZNF536, ADGRB2, NKX2-2, S100B, POU3F2, TIGD4, CNTROB, LCORL, FNBP1, MTMR12, CPLANE1, RESF1, ZBTB4
Complex 14359.1: GSR, CA2, RBKS
Complex 14360.1: RBM47, PJA2, PHGDH, EPN2, MBNL2, ZCCHC24, RBM46, EPN3, REV1
Complex 14361.1: DPEP1, CYB561, GPR137, GBA2
Complex 14362.1: CDK8, ZNF350
Complex 14363.1: HLCS, TMC7, TBC1D20, SNX22
Complex 14364.1: GOLGA4, GBP7, UTP4, NOL11
